Type: protein
Organism: Homo sapiens

Curated causal relations that act on it:
- (S,S)-asenapine (chemical) up-regulates the activity of [this protein] by chemical activation.
  Evidence (PMID 8935801; Rattus norvegicus): Risperidone and its active metabolite 9-OH-risperidone were compared to reference antipsychotic drugs (haloperidol, pipamperone, fluspirilene, clozapine, zotepine) and compounds under development (olanzapine, seroquel, sertindole, ORG-5222, ziprasidone) for in vitro binding to neurotransmitter receptors in brain tissue and on membranes of recombinant cells expressing cloned human receptors and for in vivo occupancy of neurotransmitter receptors in rat and guinea-pig brain following acute treatment (2 h., s.c.). The binding affinities of the compounds for various neurotransmitter receptors were measured using membrane preparations of animal brain regions and of recombinant cells expressing cloned, mostly human receptors. Receptors, tissues and cells are indicated in Table I; results are shown in Table 4A-B.
- clozapine (chemical) up-regulates the activity of [this protein] by chemical activation.
  Evidence (PMID 8935801; Rattus norvegicus, corpus striatum): Risperidone and its active metabolite 9-OH-risperidone were compared to reference antipsychotic drugs (haloperidol, pipamperone, fluspirilene, clozapine, zotepine) and compounds under development (olanzapine, seroquel, sertindole, ORG-5222, ziprasidone) for in vitro binding to neurotransmitter receptors in brain tissue and on membranes of recombinant cells expressing cloned human receptors and for in vivo occupancy of neurotransmitter receptors in rat and guinea-pig brain following acute treatment (2 h., s.c.). The binding affinities of the compounds for various neurotransmitter receptors were measured using membrane preparations of animal brain regions and of recombinant cells expressing cloned, mostly human receptors. Receptors, tissues and cells are indicated in Table I; results are shown in Table 4A-B.
- frovatriptan (chemical) up-regulates the activity of [this protein] by chemical activation.
  Evidence (PMID 9986723; in vitro): As far as the selectivity against the 5-HT1A receptor, compound 10 shows similar selectivity as VML-251 (4) but has slightly lower selectivity as compared to sumatriptan (1), naratriptan (2), and rizatriptan (3). Although none of the 5-HT1D receptor agonists in the current study demonstrate as good selectivity versus the 5-HT1B receptor, the N-methyl-5-tert-butyltryptamine (10) remains the most selective (4-fold).
- olanzapine (chemical) up-regulates the activity of [this protein] by chemical activation.
  Evidence (PMID 8935801; Rattus norvegicus, corpus striatum): Risperidone and its active metabolite 9-OH-risperidone were compared to reference antipsychotic drugs (haloperidol, pipamperone, fluspirilene, clozapine, zotepine) and compounds under development (olanzapine, seroquel, sertindole, ORG-5222, ziprasidone) for in vitro binding to neurotransmitter receptors in brain tissue and on membranes of recombinant cells expressing cloned human receptors and for in vivo occupancy of neurotransmitter receptors in rat and guinea-pig brain following acute treatment (2 h., s.c.). The binding affinities of the compounds for various neurotransmitter receptors were measured using membrane preparations of animal brain regions and of recombinant cells expressing cloned, mostly human receptors. Receptors, tissues and cells are indicated in Table I; results are shown in Table 4A-B.
- oxymetazoline (chemical) up-regulates the activity of [this protein] by chemical activation.
  Evidence (PMID 9632357; Bos taurus, brain): Benzylimidazolines may represent a class of 5-HT1D ligands that has yet to be exploited. On the basis of a previous report that the 2-(substituted-benzyl)imidazoline alpha-adrenergic agonist oxymetazoline (8) binds with high affinity at calf brain 5-HT1D receptors, we explored the structure-affinity relationships of a series of related derivatives.
- serotonin (small molecule) up-regulates the activity of [this protein] by chemical activation.
  Evidence (PMID 25601315; Homo sapiens, neuron): Serotonin or 5-hydroxytryptamine (5-HT) remains one of the most widely studied chemical messengers. Serotonin produces a myriad of physiological effects in humans, mediated through 14 distinct receptor subtypes, of which 13 are G protein coupled receptors (GPCRs), and one ligand-gated cation channel
- serotonin(1+) (small molecule) up-regulates the activity of [this protein] by chemical activation.
  Evidence (PMID 31160049; Homo sapiens, HEK-293A cell; Ligand-GPCR dataset): Here we systematically quantified ligand-induced interactions between 148 GPCRs and all 11 unique G alpha subunit C-termini. For each receptor, we probed chimeric G alpha subunit activation via a transforming growth factor-alpha (TGF alpha) shedding response in HEK293 cells lacking endogenous Gq/11- and G12/13- signaling.   We defined positive coupling if any member of the subfamily scored LogRAi ≥ -1 and negative coupling if all of the members scored LogRAi < -1 (Figure 3A-B). ROC analysis gives AUC = 0.78 (Figure S4A) when considering high-confidence known coupling data and suggested a threshold of LogRAi ≥ -1.0 for defining true couplings.   The score associated to this interaction has a LogRAi ≥ -1.0.
- ziprasidone (chemical) up-regulates the activity of [this protein] by chemical activation.
  Evidence (PMID 8935801; Rattus norvegicus, corpus striatum): Risperidone and its active metabolite 9-OH-risperidone were compared to reference antipsychotic drugs (haloperidol, pipamperone, fluspirilene, clozapine, zotepine) and compounds under development (olanzapine, seroquel, sertindole, ORG-5222, ziprasidone) for in vitro binding to neurotransmitter receptors in brain tissue and on membranes of recombinant cells expressing cloned human receptors and for in vivo occupancy of neurotransmitter receptors in rat and guinea-pig brain following acute treatment (2 h., s.c.). The binding affinities of the compounds for various neurotransmitter receptors were measured using membrane preparations of animal brain regions and of recombinant cells expressing cloned, mostly human receptors. Receptors, tissues and cells are indicated in Table I; results are shown in Table 4A-B.
- paliperidone (chemical) down-regulates the activity of [this protein] by chemical inhibition.
  Evidence (PMID 8935801; Rattus norvegicus, corpus striatum): Risperidone and its active metabolite 9-OH-risperidone were compared to reference antipsychotic drugs (haloperidol, pipamperone, fluspirilene, clozapine, zotepine) and compounds under development (olanzapine, seroquel, sertindole, ORG-5222, ziprasidone) for in vitro binding to neurotransmitter receptors in brain tissue and on membranes of recombinant cells expressing cloned human receptors and for in vivo occupancy of neurotransmitter receptors in rat and guinea-pig brain following acute treatment (2 h., s.c.). The binding affinities of the compounds for various neurotransmitter receptors were measured using membrane preparations of animal brain regions and of recombinant cells expressing cloned, mostly human receptors. Receptors, tissues and cells are indicated in Table I; results are shown in Table 4A-B.
- pipamperone (chemical) down-regulates the activity of [this protein] by chemical inhibition.
  Evidence (PMID 8935801; Rattus norvegicus, corpus striatum): Risperidone and its active metabolite 9-OH-risperidone were compared to reference antipsychotic drugs (haloperidol, pipamperone, fluspirilene, clozapine, zotepine) and compounds under development (olanzapine, seroquel, sertindole, ORG-5222, ziprasidone) for in vitro binding to neurotransmitter receptors in brain tissue and on membranes of recombinant cells expressing cloned human receptors and for in vivo occupancy of neurotransmitter receptors in rat and guinea-pig brain following acute treatment (2 h., s.c.). The binding affinities of the compounds for various neurotransmitter receptors were measured using membrane preparations of animal brain regions and of recombinant cells expressing cloned, mostly human receptors. Receptors, tissues and cells are indicated in Table I; results are shown in Table 4A-B.
- risperidone (chemical) down-regulates the activity of [this protein] by chemical inhibition.
  Evidence (PMID 8935801; Rattus norvegicus, corpus striatum): Risperidone and its active metabolite 9-OH-risperidone were compared to reference antipsychotic drugs (haloperidol, pipamperone, fluspirilene, clozapine, zotepine) and compounds under development (olanzapine, seroquel, sertindole, ORG-5222, ziprasidone) for in vitro binding to neurotransmitter receptors in brain tissue and on membranes of recombinant cells expressing cloned human receptors and for in vivo occupancy of neurotransmitter receptors in rat and guinea-pig brain following acute treatment (2 h., s.c.). The binding affinities of the compounds for various neurotransmitter receptors were measured using membrane preparations of animal brain regions and of recombinant cells expressing cloned, mostly human receptors. Receptors, tissues and cells are indicated in Table I; results are shown in Table 4A-B.
- sertindole (chemical) down-regulates the activity of [this protein] by chemical inhibition.
  Evidence (PMID 8935801; Rattus norvegicus, corpus striatum): Risperidone and its active metabolite 9-OH-risperidone were compared to reference antipsychotic drugs (haloperidol, pipamperone, fluspirilene, clozapine, zotepine) and compounds under development (olanzapine, seroquel, sertindole, ORG-5222, ziprasidone) for in vitro binding to neurotransmitter receptors in brain tissue and on membranes of recombinant cells expressing cloned human receptors and for in vivo occupancy of neurotransmitter receptors in rat and guinea-pig brain following acute treatment (2 h., s.c.). The binding affinities of the compounds for various neurotransmitter receptors were measured using membrane preparations of animal brain regions and of recombinant cells expressing cloned, mostly human receptors. Receptors, tissues and cells are indicated in Table I; results are shown in Table 4A-B.
- zotepine (chemical) down-regulates the activity of [this protein] by chemical inhibition.
  Evidence (PMID 8935801; Rattus norvegicus, corpus striatum): Risperidone and its active metabolite 9-OH-risperidone were compared to reference antipsychotic drugs (haloperidol, pipamperone, fluspirilene, clozapine, zotepine) and compounds under development (olanzapine, seroquel, sertindole, ORG-5222, ziprasidone) for in vitro binding to neurotransmitter receptors in brain tissue and on membranes of recombinant cells expressing cloned human receptors and for in vivo occupancy of neurotransmitter receptors in rat and guinea-pig brain following acute treatment (2 h., s.c.). The binding affinities of the compounds for various neurotransmitter receptors were measured using membrane preparations of animal brain regions and of recombinant cells expressing cloned, mostly human receptors. Receptors, tissues and cells are indicated in Table I; results are shown in Table 4A-B.

Regulated entity: HTR1B
Identifier: P28222
Protein name: 5-hydroxytryptamine receptor 1B